NDUFAB1, NADH dehydrogenase (ubiquinone) 1, alpha/beta subcomplex, 1, 8kDa (Homo sapiens)

Lipid-related gene in the LIPID MAPS Proteome Database (LMP001221). Gene ID 4706. UniProt O14561.

Synonyms: ACP; FASN2A; SDAP
Alternate names: acyl carrier protein, mitochondrial; CI-SDAP; complex I SDAP subunit; mitochondrial acyl carrier protein; NADH:ubiquinone oxidoreductase SDAP subunit; NADH-ubiquinone oxidoreductase 9.6 kDa subunit
Map Location: 16p12.2
Function: Carrier of the growing fatty acid chain in fatty acid biosynthesis in mitochondria. Accessory and non-catalytic subunit of the mitochondrial membrane respiratory chain NADH dehydrogenase (Complex I), which functions in the transfer of electrons from NADH to the respiratory chain (By similarity).
Similarity: Contains 1 acyl carrier domain.
Subcellular Location: Mitochondrion.
Subunit: Mammalian complex I is composed of 45 different subunits.
KEGG pathways: Alzheimer's disease; Huntington's disease; Non-alcoholic fatty liver disease (NAFLD); Parkinson's disease
GO function: ACP phosphopantetheine attachment site binding involved in fatty acid biosynthetic process (NAS); NADH dehydrogenase (ubiquinone) activity (NAS); calcium ion binding (NAS); fatty acid binding (ISS)
GO process: cellular metabolic process (TAS); fatty acid biosynthetic process (NAS); mitochondrial electron transport, NADH to ubiquinone (NAS); protein lipoylation (IMP); respiratory electron transport chain (TAS); small molecule metabolic process (TAS)
GO component: mitochondrial inner membrane (TAS); mitochondrial matrix (ISS); mitochondrial membrane (ISS); mitochondrial respiratory chain complex I (IDA)
Domains: Acyl carrier protein (ACP); Acyl carrier protein-like; Phosphopantetheine attachment site